Organism: Xanthomonas campestris pv. campestris (strain ATCC 33913 / DSM 3586 / NCPPB 528 / LMG 568 / P 25)

Sub-pathway: 5-amino-1-(5-phospho-D-ribosyl)imidazole-4-carboxamide from 5-amino-1-(5-phospho-D-ribosyl)imidazole-4-carboxylate
Step 1 of 2: Phosphoribosylaminoimidazole-succinocarboxamide synthase, gene purC (XCC0453), UniProt Q8PD87, EC 6.3.2.6
  5-amino-1-(5-phospho-D-ribosyl)imidazole-4-carboxylate + L-aspartate + ATP = (2S)-2-[5-amino-1-(5-phospho-beta-D-ribosyl)imidazole-4-carboxamido]succinate + ADP + phosphate + 2 H(+) [RHEA:22628]
  Evidence for the pathway: by sequence model

Sub-pathway: 5-formamido-1-(5-phospho-D-ribosyl)imidazole-4-carboxamide from 5-amino-1-(5-phospho-D-ribosyl)imidazole-4-carboxamide (10-formyl THF route)
Step 1 of 1: Bifunctional purine biosynthesis protein PurH, gene purH (XCC0498), UniProt Q8PD47, EC 2.1.2.3, 3.5.4.10
  (6R)-10-formyltetrahydrofolate + 5-amino-1-(5-phospho-beta-D-ribosyl)imidazole-4-carboxamide = 5-formamido-1-(5-phospho-D-ribosyl)imidazole-4-carboxamide + (6S)-5,6,7,8-tetrahydrofolate [RHEA:22192]
  IMP + H2O = 5-formamido-1-(5-phospho-D-ribosyl)imidazole-4-carboxamide [RHEA:18445]
  Evidence for the pathway: by sequence model

Sub-pathway: IMP from 5-formamido-1-(5-phospho-D-ribosyl)imidazole-4-carboxamide
Step 1 of 1: Bifunctional purine biosynthesis protein PurH, gene purH (XCC0498), UniProt Q8PD47, EC 2.1.2.3, 3.5.4.10
  (6R)-10-formyltetrahydrofolate + 5-amino-1-(5-phospho-beta-D-ribosyl)imidazole-4-carboxamide = 5-formamido-1-(5-phospho-D-ribosyl)imidazole-4-carboxamide + (6S)-5,6,7,8-tetrahydrofolate [RHEA:22192]
  IMP + H2O = 5-formamido-1-(5-phospho-D-ribosyl)imidazole-4-carboxamide [RHEA:18445]
  Evidence for the pathway: by sequence model

Sub-pathway: N(1)-(5-phospho-D-ribosyl)glycinamide from 5-phospho-alpha-D-ribose 1-diphosphate
Step 2 of 2: Phosphoribosylamine--glycine ligase, gene purD (XCC0497), UniProt Q8PD48, EC 6.3.4.13
  5-phospho-beta-D-ribosylamine + glycine + ATP = N(1)-(5-phospho-beta-D-ribosyl)glycinamide + ADP + phosphate + H(+) [RHEA:17453]
  Cofactors: Mg(2+), Mn(2+)
  Evidence for the pathway: by sequence model

Sub-pathway: N(2)-formyl-N(1)-(5-phospho-D-ribosyl)glycinamide from N(1)-(5-phospho-D-ribosyl)glycinamide (formate route)
Step 1 of 1: Formate-dependent phosphoribosylglycinamide formyltransferase, gene purT (XCC1137), UniProt Q8PBI2, EC 6.3.1.21
  N(1)-(5-phospho-beta-D-ribosyl)glycinamide + formate + ATP => N(2)-formyl-N(1)-(5-phospho-beta-D-ribosyl)glycinamide + ADP + phosphate + H(+) [RHEA:24829]
  Evidence for the pathway: by sequence model

Sub-pathway: 5-amino-1-(5-phospho-D-ribosyl)imidazole from N(2)-formyl-N(1)-(5-phospho-D-ribosyl)glycinamide
Step 1 of 2: Phosphoribosylformylglycinamidine synthase, gene purL (XCC0656), UniProt Q8PCQ7, EC 6.3.5.3
  N(2)-formyl-N(1)-(5-phospho-beta-D-ribosyl)glycinamide + L-glutamine + ATP + H2O = 2-formamido-N(1)-(5-O-phospho-beta-D-ribosyl)acetamidine + L-glutamate + ADP + phosphate + H(+) [RHEA:17129]
  Location: Cytoplasm
  Evidence for the pathway: by sequence model
Step 2 of 2: Phosphoribosylformylglycinamidine cyclo-ligase, gene purM (XCC2789), UniProt Q8P725, EC 6.3.3.1
  2-formamido-N(1)-(5-O-phospho-beta-D-ribosyl)acetamidine + ATP = 5-amino-1-(5-phospho-beta-D-ribosyl)imidazole + ADP + phosphate + H(+) [RHEA:23032]
  Location: Cytoplasm
  Evidence for the pathway: by sequence model

Pathway: IMP biosynthesis via de novo pathway (purine metabolism) in Xanthomonas campestris pv. campestris (strain ATCC 33913 / DSM 3586 / NCPPB 528 / LMG 568 / P 25).
